# N-glycosyltransferase StaG
KEGG ortholog K20079
Symbol: staG
EC: 2.4.-.-

[Reactions catalysed]
K-252c + dTDP-L-ristosamine <=> Holyrine A + dTDP (R11122)

[Pathways]
Staurosporine biosynthesis (map00404)
Metabolic pathways (map01100)
Biosynthesis of secondary metabolites (map01110)

[Modules]
Staurosporine biosynthesis, tryptophan => staurosporine (M00805)

[Cross-references]
COG: COG1819
CAZy: GT1

[References]
Salas AP et al. Deciphering the late steps in the biosynthesis of the anti-tumour indolocarbazole staurosporine: sugar donor substrate flexibility of the StaG glycosyltransferase. Mol Microbiol 58:17-27 (2005) doi:10.1111/j.1365-2958.2005.04777.x
